MNXR131607: glutamate carboxypeptidase

Reaction: (6S)-5-methyl-5,6,7,8-tetrahydrofolate (MNXM1363963) + H2O (WATER) = 5-Methylpteroate (MNXM166566) + L-glutamate (MNXM741173)
Not balanced or not checked.
Compounds:
- (6S)-5-methyl-5,6,7,8-tetrahydrofolate (MNXM1363963; chebi:18608), C20H23N7O6, charge -2, SMILES CN1C2=C(N=C(N)NC2=O)NC[C@@H]1CNC1=CC=C(C(=O)N[C@@H](CCC(=O)[O-])C(=O)[O-])C=C1
- H2O (WATER; mnx:WATER), H2O, charge 0, SMILES [H]O[H]
- 5-Methylpteroate (MNXM166566; sabiorkM:28176)
- L-glutamate (MNXM741173; chebi:29985), C5H8NO4, charge -1, SMILES [NH3+][C@@H](CCC(=O)[O-])C(=O)[O-]
EC numbers: 3.4.17.11 (glutamate carboxypeptidase)

The same reaction in each source database:
- SABIO-RK 12931: H2O + 5-Methyltetrahydrofolate = L-Glutamate + 5-Methylpteroate
